Relations of Homo sapiens GLIDR in Comparative Toxicogenomics Database, through Pathway Commons

GLIDR is affected by (-)-epigallocatechin 3-gallate [PMID 31195006]; Lactic Acid [PMID 30851411]; acrylamide [PMID 32763439]; aristolochic acid A [PMID 33212167]; benzo[a]pyrene [PMID 27901495]; caffeine [PMID 31195006]; entinostat [PMID 27188386]; methylarsonous acid [PMID 23487506]; nickel atom [PMID 24768652]; valproic acid [PMID 28001369].